A compound

Properties:
* Formula: C6H11O9P
* Exact mass: 258.0141
* Mol weight: 258.12

Reactions:
* ATP + 2-Dehydro-3-deoxy-D-gluconate <=> ADP + this compound (R01541, EC 2.7.1.178, 2.7.1.45)
* 6-Phospho-D-gluconate <=> this compound + H2O (R02036, EC 4.2.1.12)
* this compound <=> D-Glyceraldehyde 3-phosphate + Pyruvate (R05605, EC 4.1.2.14, 4.1.2.55)
* D-Glucosaminate-6-phosphate <=> this compound + Ammonia (R10408, EC 4.3.1.29)

Pathways:
* Pentose phosphate pathway (map00030)
* Metabolic pathways (map01100)
* Microbial metabolism in diverse environments (map01120)
* Carbon metabolism (map01200)

Modules:
* Entner-Doudoroff pathway, glucose-6P => glyceraldehyde-3P + pyruvate (M00008)
* D-Glucuronate degradation, D-glucuronate => pyruvate + D-glyceraldehyde-3P (M00061)
* Semi-phosphorylative Entner-Doudoroff pathway, gluconate => glycerate-3P (M00308)
* D-Galacturonate degradation (bacteria), D-galacturonate => pyruvate + D-glyceraldehyde-3P (M00631)
* Semi-phosphorylative Entner-Doudoroff pathway, gluconate/galactonate => glycerate-3P (M00633)

This compound is 2-Dehydro-3-deoxy-6-phospho-D-gluconate.
KEGG compound C04442
Also called: 6-Phospho-2-dehydro-3-deoxy-D-gluconate; 2-Keto-3-deoxy-6-phosphogluconate; 2-Dehydro-3-deoxy-D-gluconate 6-phosphate

Cross-references:
* PubChem: 7071
* ChEBI: 15925
* KNApSAcK: C00019434
* PDB-CCD: ELE[PDBj]
* J-GLOBAL: J40.082C
